# NrdR regulon

Organism: Psychrobacter sp. PRwf-1
Source: RegPrecise 3
Regulator type: Transcription factor
Regulation mode: repressor
Size: 3 genes in 1 operons
Method: comparative genomics reconstruction; positions are relative to the first gene's start codon

Regulated operons:
Operon PsycPRwf_1577-nrdB-yfaE
  Sites: ACCCCATATATTGTGT at -111 (score 5.3); ACACTATATATTGGGG at -78 (score 4.8)
  PsycPRwf_1577: Ribonucleotide reductase of class Ia (aerobic), alpha subunit (EC 1.17.4.1)
  nrdB (PsycPRwf_1578): Ribonucleotide reductase of class Ia (aerobic), beta subunit (EC 1.17.4.1)
  yfaE (PsycPRwf_1579): Ferredoxin

Biological process: Deoxyribonucleotide biosynthesis
Effector: Deoxyribonucleotides
Regulator family: NrdR
Regulator locus tag: PsycPRwf_2386
Regulog: NrdR - Moraxellaceae
